MNXR104670: Triacylglycerol acylhydrolase (16:0/18:1(11Z)/18:4(5Z,9Z,12Z,15Z))

Reaction: 1,2-Diacyl-sn-glycerol (1-hexadecanoyl,2-(11Z)-octadecenoyl, 16:0/18:1(11Z)) (MNXM145578) + Coniferonic acid (18:4(5Z,9Z,12Z,15Z)) (MNXM145806) = Triacylglycerol (16:0/18:1(11Z)/18:4(5Z,9Z,12Z,15Z)) (MNXM146632) + H2O (WATER)
Not balanced or not checked.
Compounds:
- 1,2-Diacyl-sn-glycerol (1-hexadecanoyl,2-(11Z)-octadecenoyl, 16:0/18:1(11Z)) (MNXM145578; biggM:12dgr16018111Z)
- Coniferonic acid (18:4(5Z,9Z,12Z,15Z)) (MNXM145806; biggM:ca)
- Triacylglycerol (16:0/18:1(11Z)/18:4(5Z,9Z,12Z,15Z)) (MNXM146632; biggM:tag16018111Z1845Z9Z12Z15Z)
- H2O (WATER; mnx:WATER), H2O, charge 0, SMILES [H]O[H]

The same reaction in each source database:
- BiGG TAGAH16018111Z1845Z9Z12Z15Z (Triacylglycerol acylhydrolase (16:0/18:1(11Z)/18:4(5Z,9Z,12Z,15Z))): 1,2-Diacyl-sn-glycerol (1-hexadecanoyl,2-(11Z)-octadecenoyl, 16:0/18:1(11Z)) + Coniferonic acid (18:4(5Z,9Z,12Z,15Z)) = H2O H2O + Triacylglycerol (16:0/18:1(11Z)/18:4(5Z,9Z,12Z,15Z))
- ModelSEED rxn35098 (triacylglycerol acylhydrolase (16:0/18:1(11Z)/18:4(5Z,9Z,12Z,15Z)); R_TAGAH16018111Z1845Z9Z12Z15Z): H2O + Triacylglycerol (16:0/18:1(11Z)/18:4(5Z,9Z,12Z,15Z)) = 1,2-Diacyl-sn-glycerol (1-hexadecanoyl,2-(11Z)-octadecenoyl, 16:0/18:1(11Z)) + coniferonic acid (18:4(5Z,9Z,12Z,15Z))
